iSbBS512_1146: Glyoxylate Metabolism
Organism: Shigella boydii CDC 3083-94
4 reactions and 4 genes.

1. Glyoxalate carboligase, EC 4.1.1.47
   2 Glyoxylate + H+ -> 2-Hydroxy-3-oxopropanoate + CO2  (cytosol)
   Genes: gcl [SbBS512_E0441]

2. Glycolate dehydrogenase (NAD), EC 1.1.1.79, 1.1.1.26, 1.1.1.29
   Glyoxylate + H+ + NADH -> Glycolate + NAD+  (cytosol)
   Genes: tkrA [SbBS512_E3973] or SbBS512_E2296

3. Glycolate dehydrogenase (NADP), EC 1.1.1.79
   Glyoxylate + H+ + NADPH -> Glycolate + NADP+  (cytosol)
   Genes: SbBS512_E2296 or tkrA [SbBS512_E3973]

4. Glycerate kinase, EC 2.7.1.31
   ATP + (R)-Glycerate -> 3-Phospho-D-glycerate + ADP + H+  (cytosol)
   Genes: garK [SbBS512_E3234]

Genes: gcl, tkrA, SbBS512_E2296, garK